psd2 (ZFIN:ZDB-GENE-030131-3033)
Organism: Danio rerio
Type: Gene Ontology causal activity model

Annotated activities:
- psd2 acts causally upstream of or within larval locomotory behavior [PMID 25533962]
- psd2 acts causally upstream of or within heart development [PMID 25533962]
- psd2 acts causally upstream of or within somite development [PMID 25533962]